Organism: Pseudomonas aeruginosa PAO1
Location: Cytoplasmic
General function: regulation of transcription, DNA-templated
Specific function: sequence-specific DNA binding transcription factor activity

## Gene Ontology
Component: intracellular
Function: sequence-specific DNA binding transcription factor activity
Process: regulation of transcription, DNA-templated

Protein: probable transcriptional regulator (PA3341)